Automatic matches of the figure's words to Homo sapiens gene names (unchecked): AGL, DEPP1, ALDOC, TRIM13, PEG10, THM, SPATA20, AKAP12, SOX17, TSPAN15, TRIM16

Paper: PMC8282538
Pathway figure: Molecular processes mediating hyperhomocysteinemia-induced metabolic reprogramming, redox regulation and growth inhibition in endothelial cells
